A biochemical reaction

[Equation]
Mannitol + NAD+ <=> D-Mannose + NADH + H+

[Compounds]
NAD+ (C00003, C21H28N7O14P2)
NADH (C00004, C21H29N7O14P2)
H+ (C00080, H)
D-Mannose (C00159, C6H12O6)
Mannitol (C00392, C6H14O6)

[Substrate-product pairs]
NAD+ / NADH (RC00001)
D-Mannose / Mannitol (RC00108)

The reaction described above: mannitol:NAD+ 1-oxidoreductase
KEGG reaction R07135

[Enzymes]
mannitol dehydrogenase (EC 1.1.1.255)

[Cross-references]
RHEA: 15032
